N-acetylglucosamine degradation I

Source: MetaCyc pathway diagram

Identifier: GLUAMCAT-PWY

Processes:
1. α-D-glucosamine 6-phosphate + H2O <=> F6P + ammonium
   catalysed by: GlmD; YhcJ + PII-UMP + PtsH + NagB (needs or is activated by N-acetyl-D-glucosamine 6-phosphate) (inhibited by 2-deoxy-2-amino glucitol-6-phosphate); NagB; glucosamine-6-phosphate deaminase; glucosamine 6-phosphate isomerase 1 (inhibited by iodoacetamide, N-ethylmaleimide, 2-deoxy-2-amino glucitol-6-phosphate)
2. H2O + N-acetyl-D-glucosamine 6-phosphate => acetate + D-glucosamine 6-phosphate
   catalysed by: NagA (needs or is activated by Co2+) (inhibited by p-chloromercuribenzoate, EDTA, Cu2+, N-ethylmaleimide); NagA (needs or is activated by Zn2+) (inhibited by acetate, D-glucosamine 6-phosphate, F6P); NagA
